Organism: Thiobacillus denitrificans (strain ATCC 25259 / T1)

Sub-pathway: L-valine from pyruvate
Step 2 of 4: Ketol-acid reductoisomerase (NADP(+)), gene ilvC (Tbd_1989), UniProt Q3SHE4, EC 1.1.1.86
  (2R)-2,3-dihydroxy-3-methylbutanoate + NADP(+) = (2S)-2-acetolactate + NADPH + H(+) [RHEA:22068]
  (2R,3R)-2,3-dihydroxy-3-methylpentanoate + NADP(+) = (S)-2-ethyl-2-hydroxy-3-oxobutanoate + NADPH + H(+) [RHEA:13493]
  Cofactors: Mg(2+)
  Function: Involved in the biosynthesis of branched-chain amino acids (BCAA). Catalyzes an alkyl-migration followed by a ketol-acid reduction of (S)-2-acetolactate (S2AL) to yield (R)-2,3-dihydroxy-isovalerate. In the isomerase reaction, S2AL is rearranged via a Mg-dependent methyl migration to produce 3-hydroxy-3-methyl-2-ketobutyrate (HMKB). In the reductase reaction, this 2-ketoacid undergoes a metal-dependent reduction by NADPH to yield (R)-2,3-dihydroxy-isovalerate.
  Evidence for the pathway: by sequence model

Pathway: L-valine biosynthesis (amino-acid biosynthesis) in Thiobacillus denitrificans (strain ATCC 25259 / T1).
